MNXR187030: reaction in the MetaNetX namespace

Reaction: 2-hydroxyspheroidene + 2 Oxidized-ferredoxins + H2O = 2 H(+) + spheroidene + 2 Reduced-ferredoxins + O2
Mass and charge balanced.

The same reaction in each source database:
- ModelSEED rxn46712: O2 + 2 H+ + Spheroidene + 2 Reduced-ferredoxins = H2O + 2 Oxidized-ferredoxins + 2-hydroxyspheroidene
